Published model iRS1563: Aminoacyl-tRNA biosynthesis
Organism: Zea mays
19 reactions and 25 genes.
The model file names no subsystems; reactions are grouped by the subsystem or pathway that their identifiers have in BiGG, VMH, KEGG or MetaCyc, so a group may be only a fragment of its pathway.

reaction | equation | compartment | EC | gene rule | PMID
L-Tyrosine:tRNA(Tyr) ligase (AMP-forming) | ATP + L-Tyrosine + tRNA(Tyr) → Diphosphate + AMP + H+ + L-Tyrosyl-tRNA(Tyr) | cytoplasm | - | LOC100273781 [GRMZM2G347717] | -
L-Alanine:tRNA(Ala) ligase (AMP-forming) | ATP + L-Alanine + tRNA(Ala) ⇌ Diphosphate + AMP + H+ + L-Alanyl-tRNA | cytoplasm | - | LOC100274355 [GRMZM2G016958] | -
L-Arginine:tRNA(Arg) ligase (AMP-forming) | ATP + L-Arginine + tRNA(Arg) ⇌ Diphosphate + AMP + H+ + L-Arginyl-tRNA(Arg) | cytoplasm | - | LOC100272431 [GRMZM2G028369] and LOC100272431 [GRMZM2G028369] and GRMZM2G116087 | -
L-Asparagine:tRNA(Asn) ligase (AMP-forming) | ATP + L-Asparagine + tRNA(Asn) → Diphosphate + AMP + 2 H+ + L-Asparaginyl-tRNA(Asn) | cytoplasm | - | LOC103629593 [GRMZM2G416386] | -
L-Cysteine:tRNA(Cys) ligase (AMP-forming) | ATP + L-Cysteine + tRNA(Cys) → Diphosphate + AMP + H+ + L-Cysteinyl-tRNA(Cys) | cytoplasm | - | GRMZM2G030570 and GRMZM2G030570 | -
L-Glutamine:tRNA(Gln) ligase (AMP-forming) | ATP + L-Glutamine + H+ + tRNA(Gln) → Diphosphate + AMP + Glutaminyl-tRNA | cytoplasm | - | - | -
Glycine:tRNA(Gly) ligase (AMP-forming) | ATP + Glycine + tRNA(Gly) → Diphosphate + AMP + 2 H+ + Glycyl-tRNA(Gly) | cytoplasm | - | LOC100286133 [GRMZM2G046583] | -
L-Histidine:tRNA(His) ligase (AMP-forming) | ATP + L-Histidine + tRNA(His) → Diphosphate + AMP + 2 H+ + L-Histidyl-tRNA(His) | cytoplasm | - | LOC100382228 [GRMZM2G300258] | -
L-Isoleucine:tRNA(Ile) ligase (AMP-forming) | ATP + L-Isoleucine + tRNA(Ile) → Diphosphate + AMP + H+ + L-Isoleucyl-tRNA(Ile) | cytoplasm | - | LOC100282748 [GRMZM2G130440] | -
L-Leucine:tRNA(Leu) ligase (AMP-forming) | ATP + L-Leucine + tRNA(Leu) ⇌ Diphosphate + AMP + H+ + L-Leucyl-tRNA | cytoplasm | - | LOC100285661 [GRMZM2G014136] or LOC100285661 [GRMZM2G014136] or LOC100382424 [GRMZM2G052389] or LOC100282107 [GRMZM2G002959] or LOC100382424 [GRMZM2G052389] or LOC103652794 [GRMZM2G099666] or LOC100502333 [GRMZM2G001297] | -
L-Lysine:tRNALys ligase (AMP-forming) | ATP + L-Lysine + 3 H+ + tRNA(Lys) → Diphosphate + AMP + L-Lysyl-tRNA | cytoplasm | - | LOC103654924 [GRMZM2G165931] | -
L-Methionine:tRNAMet ligase (AMP-forming) | ATP + L-Methionine + tRNA(Met) → Diphosphate + AMP + H+ + L-Methionyl-tRNA | cytoplasm | - | LOC100384368 [GRMZM2G050984] | -
L-Phenylalanine:tRNA(Ala) ligase (AMP-forming) | ATP + L-Phenylalanine + tRNA(Phe) → Diphosphate + AMP + 2 H+ + L-Phenylalanyl-tRNA(Phe) | cytoplasm | - | LOC100384368 [GRMZM2G050984] | -
L-Proline:tRNA(Pro) ligase (AMP-forming) | ATP + L-Proline + tRNA(Pro) → Diphosphate + AMP + H+ + L-Prolyl-tRNA(Pro) | cytoplasm | - | LOC100282231 [GRMZM2G104999] | -
L-Serine:tRNA(Ser) ligase (AMP-forming) | ATP + L-Serine + tRNA(Ser) → Diphosphate + AMP + 2 H+ + L-Seryl-tRNA(Ser) | cytoplasm | - | LOC100216919 [GRMZM2G048497] | -
L-Threonine:tRNA(Thr) ligase (AMP-forming) | ATP + L-Threonine + tRNA(Thr) → Diphosphate + AMP + 2 H+ + L-Threonyl-tRNA(Thr) | cytoplasm | - | LOC542708 [GRMZM2G104546] | -
L-Tryptophan -tRNA(Trp) ligase (AMP-forming) | ATP + L-Tryptophan + tRNA(Trp) → Diphosphate + AMP + H+ + L-Tryptophanyl-tRNA(Trp) | cytoplasm | - | LOC542708 [GRMZM2G104546] | -
L-Valine:tRNAVal ligase (AMP-forming) | ATP + L-Valine + tRNA(Val) → Diphosphate + AMP + H+ + L-Valyl-tRNA(Val) | cytoplasm | - | - | -
L-serine:tRNASec ligase (AMP-forming) | ATP + L-Serine + tRNA(Sec) ⇌ Diphosphate + AMP + 2 H+ + L-Seryl-tRNA(Sec) | cytoplasm | - | LOC100279709 [GRMZM2G105755] or LOC100283446 [GRMZM2G003038] or LOC100284053 [GRMZM2G136599] or AC198353.5_FG004 [AC198353_DOT_5_FG004] or LOC100274531 [GRMZM2G160752] or LOC100273522 [GRMZM2G037624] or LOC100283446 [GRMZM2G003038] | -